trans-2-C18-CoA (cpd16836) in ModelSEED biochemistry

Formed in:
- trans-3-C18-CoA <=> trans-2-C18-CoA (rxn12886)
- O2 + octadecanoyl-CoA <=> H2O2 + trans-2-C18-CoA (rxn13057)
- NADPH + H+ + trans-2,4-C18-CoA <=> NADP + trans-2-C18-CoA (rxn13091)
- 3-hydroxy-C18-CoA <=> trans-2-C18-CoA (rxn13165)
Consumed in:
- H2O + trans-2-C18-CoA <=> 3-hydroxy-C18-CoA (rxn12957)
- NADPH + H+ + trans-2-C18-CoA <=> NADP + octadecanoyl-CoA (rxn13101)